two-component system, sensor histidine kinase PhcS
KEGG ortholog K19621
Symbol: phcS
EC: 2.7.13.3

## Pathways
* Two-component system (map02020)
